# UidR regulon

Organism: Escherichia coli K-12 MG1655
Source: RegulonDB 14.5
Regulator type: transcription factor
Targets: 4 genes (0 activated, 4 repressed, 0 both)
Site symmetry: inverted-repeat
Sequences: binding site in capitals, flanks in lower case

The "β-d-glucuronides repressor," UidR, is a transcriptional repressor. UidR negatively regulates its own synthesis and represses transcription of the uid operon, which is involved in transport and degradation of β-glucosides . This regulator is involved in the degradation of sugar acids and is subject to catabolic repression in the presence of glucose and at low levels of cyclic AMP. Although little is known about the regulating mechanism of UidR, it has been shown to act as a repressor, binding to a putative inverted repeat sequence in a cooperative process with UxuR . In 1986, Blanco et al. proposed that total repression of UidR is achieved in the presence of UxuR, suggesting the possibility that UidR and UxuR form a complex. Independently, each repressor binds to DNA separately .

Regulated transcription units and genes:
- uidABC (promoter uidAp): uidA, β-glucuronidase; uidB, glucuronide:H+ symporter; uidC, outer membrane porin family protein UidC
    repressor, site tcgttcccaaTACGCTCGAACGAACGttcggttgct at -153.5 from the transcription start; weak evidence (gene expression analysis; high-throughput dna affinity purification (dap) sequencing). PMID 3079718, 3934044, 34824476, 2823062
- uidR (promoter uidRp, sigma70): uidR, DNA-binding transcriptional repressor UidR
    repressor; weak evidence (gene expression analysis). PMID 3934044

Encoded by: uidR
Also called: GusR; UidR
Active forms: UidR
